EHBP1 (Homo sapiens): relations recorded in Comparative Toxicogenomics Database
Gene-to-gene relations here were derived automatically, often by joining two papers through a shared chemical. They need not mean that one gene acts on the other.

EHBP1 has its expression controlled by INS [PMID 28628672]; NOG [PMID 27188386].
EHBP1 has its state changed by ABCB1 [PMID 25728017, 28903495]; ALAD [PMID 16341691, 19515364, 20510440, 28903495, 30025905, 30081045]; ALDH2 [PMID 28212632, 28903495]; BACH1 [PMID 28903495, 36096218]; GCLM [PMID 25728017, 28903495]; GSTT1 [PMID 25728017, 28903495]; HECTD4 [PMID 28212632, 28903495]; MT2A [PMID 22005883, 28903495]; MYL2 [PMID 28212632, 28903495]; OGA; SLC11A2 [PMID 25483413, 28903495]; SLC4A7 [PMID 17687451, 28903495]; STIM1 [PMID 24953315, 28903495]; TRPC1 [PMID 24953315, 28903495]; VDR [PMID 19515364, 20692022, 23433214, 28903495].
EHBP1 is affected by (-)-epigallocatechin 3-gallate [PMID 22079256]; 17beta-estradiol [PMID 20660070, 22574217]; 17beta-hydroxy-5alpha-androstan-3-one [PMID 29581250]; 2-methylcholine [PMID 21179406]; 3-isobutyl-1-methyl-7H-xanthine [PMID 28628672]; 4,4'-sulfonyldiphenol [PMID 28628672, 31601247]; Bisphenol B [PMID 34186270]; FR900359 [PMID 37730182]; N(alpha)-methyl-L-tryptophan [PMID 31054353]; Resveratrol [PMID 23557933]; Selenium [PMID 19244175]; Vitamin E [PMID 19244175]; acrolein [PMID 32699268, 32845096]; aflatoxin B1 [PMID 22100608, 27153756, 30157460]; all-trans-retinoic acid [PMID 20488242, 21934132]; alpha-pinene [PMID 32699268]; aristolochic acid A [PMID 33212167]; benzo[a]pyrene [PMID 20106945, 21632981, 26238291, 27901495]; benzo[a]pyrene diol epoxide I [PMID 19150397, 20018196]; bisphenol A [PMID 29275510, 31601247, 34186270]; bisphenol F [PMID 31601247]; butanal [PMID 26079696]; caffeine [PMID 31195006, 35688186]; calcitriol [PMID 16002434]; cisplatin [PMID 19561079, 27392435].
EHBP1 is affected by cobalt dichloride [PMID 19376846]; coumarin [PMID 35688186]; cyclosporin A [PMID 20106945, 25562108]; cylindrospermopsin [PMID 24921660]; dexamethasone [PMID 28628672]; dorsomorphin [PMID 27188386]; doxorubicin [PMID 29803840]; enzyme inhibitor [PMID 23301498]; formaldehyde [PMID 23649840]; fulvestrant [PMID 31601247]; geldanamycin [PMID 26705709]; indometacin [PMID 28628672]; ivermectin [PMID 32959892]; lead(0) [PMID 28903495]; leflunomide [PMID 28988120]; mercury dichloride [PMID 27188386]; methyl methanesulfonate [PMID 23649840]; methylmercury chloride [PMID 28001369]; nickel atom [PMID 25583101]; ochratoxin A [PMID 30559759]; ozone [PMID 32699268, 32845096]; paracetamol [PMID 21420995, 29067470]; potassium chromate [PMID 22079256]; progesterone [PMID 20660070]; quercetin [PMID 21632981].
EHBP1 is affected by silicon dioxide [PMID 34973136]; sodium arsenite [PMID 19072884, 28589171, 29301061]; thimerosal [PMID 27188386]; torcetrapib [PMID 23228038]; trichostatin A [PMID 26272509, 27188386, 28542535]; valproic acid [PMID 23179753, 28001369, 29154799]; volatile organic compound [PMID 32699268]; vorinostat [PMID 27188386].